Relations of Homo sapiens LINC01387 in Comparative Toxicogenomics Database, through Pathway Commons

LINC01387 is affected by propanal [PMID 26079696].